MNXR123977: xylose:proton symport

Reaction: PMF [side 1] + aldehydo-D-xylose [side 1] = PMF [side 2] + aldehydo-D-xylose [side 2]
Mass and charge balanced. Transport between compartments.
Compounds:
- PMF (MNXM01; mnx:PMF), H, charge 1, SMILES [H+]
- aldehydo-D-xylose (MNXM734573; chebi:15936), C5H10O5, charge 0, SMILES O=C[C@H](O)[C@@H](O)[C@H](O)CO

The same reaction in each source database:
- MetaCyc TRANS-RXN-30 (xylose:proton symport): H+ [outside] + D-xylose [outside] <=> H+ [inside] + D-xylose [inside]
- ModelSEED rxn46366 (xylose:proton symport): H+ [outside] + D-Xylose [outside] = H+ [inside] + D-Xylose [inside]
